Reaction class: C1x-C8x:*-*:C1x+C8y-C8x+C8y; C1x-C8x:*-*:C1x+N1x-C8x+N5x; C1y-C8y:*-*:C1b+C8y+N1x-C1b+C8y+N5x; N1x-N5x:*-*:C1x+C1y-C8x+C8y; O1a-O2a:*-C1a:C8y-C8y; O1a-O2a:*-C1a:C8y-C8y
KEGG reaction class RC02219 (atom-type changes at the reaction centre, the different atoms and the matched atoms)
